Left side:
- 2 x dopamine [dopaminium(1+)]: CHEBI:59905; formula C8H12NO2, charge 1; SMILES [NH3+]CCc1ccc(O)c(O)c1
- O2 [dioxygen]: CHEBI:15379; formula O2, charge 0; SMILES O=O
Right side:
- 2 x dopamine quinone [dopamine quinone(1+)]: CHEBI:167191; formula C8H10NO2, charge 1; SMILES [NH3+]CCC1=CC(=O)C(=O)C=C1
- 2 x H2O [water]: CHEBI:15377; formula H2O, charge 0; SMILES O
Reaction SMILES (left to right): [NH3+]CCC1=CC=C(O)C(O)=C1.[NH3+]CCC1=CC=C(O)C(O)=C1.O=O>>[NH3+]CCC1=CC(=O)C(=O)C=C1.[NH3+]CCC1=CC(=O)C(=O)C=C1.[H]O[H].[H]O[H]
Status: approved, chemically balanced.

Enzymes curated in Swiss-Prot (18 proteins, 12 organisms):
- Anopheles gambiae (African malaria mosquito): Multicopper oxidase 3 (A5YVV0; physiological direction left-to-right; experimental; PMID:22479493, PMID:25701385); Lac2, Laccase 2 (Q58IU3; physiological direction left-to-right; experimental; PMID:22198355); Mco1, Multicopper oxidase 1 (Q7PS90; physiological direction left-to-right; experimental; PMID:25701385); PPO8, Phenoloxidase 8 (Q8MZM3; experimental; PMID:26732497)
- Bombyx mori (Silk moth): Laccase2, Laccase 2 (A0A8R2QVC6; physiological direction left-to-right; experimental; PMID:19168135, PMID:25460512)
- Drosophila melanogaster (Fruit fly): stw, Laccase 2 (A1Z6F5; physiological direction left-to-right; experimental; PMID:21138977); Mco1, Multicopper oxidase 1 (Q9VLC3; physiological direction left-to-right; experimental; PMID:25701385)
- Manduca sexta (Tobacco hawkmoth) (Tobacco hornworm): Laccase 2 (Q8I8Y0; physiological direction left-to-right; by similarity); Mco1, Multicopper oxidase 1 (Q8I8Y1; physiological direction left-to-right; experimental; PMID:25701385)
- Tribolium castaneum (Red flour beetle): Mco1, Multicopper oxidase 1 (Q49I37; physiological direction left-to-right; experimental; PMID:25701385); Laccase 2 (Q49I41; physiological direction left-to-right; experimental; PMID:22198355)
- Anopheles sinensis (Mosquito): Lac2, Laccase 2 (A0A084WL27; physiological direction left-to-right; by similarity)
- Apis mellifera (Honeybee): lac2, Laccase 2 (A0A7M7GPP7; physiological direction left-to-right; by similarity)
- Helicoverpa armigera (Cotton bollworm) (Heliothis armigera): Mco1, Multicopper oxidase 1 (A0A0F7LJ96; physiological direction left-to-right; by similarity)
- Megacopta punctatissima (Japanese common plataspid stinkbug): laccase2, Laccase 2 (E9RH11; physiological direction left-to-right; by similarity)
- Monochamus alternatus (Japanese pine sawyer beetle): Laccase 2 (A7XQS2; physiological direction left-to-right; by similarity)
- Nysius plebeius (Australian false chinch bug): laccase2, Laccase 2 (E9RH12; physiological direction left-to-right; by similarity)
- Riptortus pedestris (Bean bug): laccase2, Laccase 2 (E9RH10; physiological direction left-to-right; by similarity)

Literature: PMID:26732497

These participants make up RHEA:66600: 2 dopamine + O2 = 2 dopamine quinone + 2 H2O
